# Usher Syndrome, Type II
Organism: Homo sapiens
Source: DisGeNet, disease

Members (6):
ADGRV1, MYO7A, PCDH15, PDZD7, USH2A, WHRN